Reaction: GDP + Lea glycolipid = GDP-L-fucose + Type IH glycolipid
Not balanced or not checked.
Compounds:
- GDP (MNXM1103285; chebi:58189), C10H12N5O11P2, charge -3, SMILES NC1=NC2=C(N=CN2[C@@H]2O[C@H](COP(=O)([O-])OP(=O)([O-])[O-])[C@@H](O)[C@H]2O)C(=O)N1
- Lea glycolipid (MNXM8834; biggM:fuc14galacglcgalgluside_hs)
- GDP-L-fucose (MNXM1364175; chebi:17009), C16H25N5O15P2, charge 0, SMILES C[C@@H]1OC(OP(=O)(O)OP(=O)(O)OC[C@H]2O[C@@H](N3C=NC4=C3N=C(N)NC4=O)[C@H](O)[C@@H]2O)[C@@H](O)[C@H](O)[C@@H]1O
- Type IH glycolipid (MNXM91322; biggM:fucgalacglcgalgluside_hs), C51H89N2O27*, charge 0, SMILES [*]C(=O)N[C@@H](CO[C@@H]1O[C@H](CO)[C@@H](O[C@@H]2O[C@H](CO)[C@H](O[C@@H]3O[C@H](CO)[C@@H](O)[C@H](O[C@@H]4O[C@H](CO)[C@H](O)[C@H](O)[C@H]4O[C@@H]4O[C@@H](C)[C@@H](O)[C@@H](O)[C@@H]4O)[C@H]3NC(C)=O)[C@H](O)[C@H]2O)[C@H](O)[C@H]1O)[C@H](O)/C=C/CCCCCCCCCCCCC

The same reaction in each source database:
- BiGG: GDP C10H12N5O11P2 + Lea glycolipid = Type IH glycolipid + GDP-L-fucose

Names: 3-Galactosyl-N-Acetylglucosaminide 4-Alpha-L-Fucosyltransferase

Source identifiers: BiGG HMR_8271
MetaNetX MNXR158854
